Organism: Bradyrhizobium diazoefficiens (strain JCM 10833 / BCRC 13528 / IAM 13628 / NBRC 14792 / USDA 110)

Sub-pathway: (S)-dihydroorotate from bicarbonate
Step 1 of 3: Carbamoyl phosphate synthase small chain, gene carA (blr7371), UniProt Q89DR8, EC 6.3.5.5
  hydrogencarbonate + L-glutamine + 2 ATP + H2O = carbamoyl phosphate + L-glutamate + 2 ADP + phosphate + 2 H(+) [RHEA:18633]
  L-glutamine + H2O = L-glutamate + NH4(+) [RHEA:15889]
  Evidence for the pathway: by sequence model
Step 2 of 3: Aspartate carbamoyltransferase catalytic subunit, gene pyrB (blr5099), UniProt Q89K19, EC 2.1.3.2
  carbamoyl phosphate + L-aspartate = N-carbamoyl-L-aspartate + phosphate + H(+) [RHEA:20013]
  Evidence for the pathway: by sequence model

Sub-pathway: orotate from (S)-dihydroorotate (quinone route)
Step 1 of 1: Dihydroorotate dehydrogenase (quinone), gene pyrD (blr1140), UniProt Q89VA7, EC 1.3.5.2
  (S)-dihydroorotate + a quinone = orotate + a quinol [RHEA:30187]
  Cofactors: FMN
  Location: Cell membrane; Peripheral membrane protein
  Function: Catalyzes the conversion of dihydroorotate to orotate with quinone as electron acceptor.
  Evidence for the pathway: by sequence model

Sub-pathway: UMP from orotate
Step 1 of 2: Orotate phosphoribosyltransferase, gene pyrE (blr8134), UniProt Q89BL4, EC 2.4.2.10
  orotidine 5'-phosphate + diphosphate = orotate + 5-phospho-alpha-D-ribose 1-diphosphate [RHEA:10380]
  Cofactors: Mg(2+)
  Function: Catalyzes the transfer of a ribosyl phosphate group from 5-phosphoribose 1-diphosphate to orotate, leading to the formation of orotidine monophosphate (OMP).
  Evidence for the pathway: by sequence model
Step 2 of 2: Orotidine 5'-phosphate decarboxylase, gene pyrF (blr0683), UniProt Q9LCT0, EC 4.1.1.23
  orotidine 5'-phosphate + H(+) = UMP + CO2 [RHEA:11596]
  Function: Catalyzes the decarboxylation of orotidine 5'-monophosphate (OMP) to uridine 5'-monophosphate (UMP).
  Evidence for the pathway: by sequence model

Pathway: UMP biosynthesis via de novo pathway (pyrimidine metabolism) in Bradyrhizobium diazoefficiens (strain JCM 10833 / BCRC 13528 / IAM 13628 / NBRC 14792 / USDA 110).
